MARCHF7
Type: protein
Organism: Homo sapiens
Identifier: Q9H992
Protein name: E3 ubiquitin-protein ligase MARCHF7

Targets:
MARCHF7 destabilizes IQCB1 by ubiquitination at Lys48. PMID 28498859
MARCHF7 down-regulates the activity of MAPT by ubiquitination. PMID 24905733